EC 3.1.11.8: guanosine-5'-diphospho-5'-[DNA] diphosphatase (BRENDA)
Reaction: guanosine-5'-diphospho-5'-[DNA] + H2O = phospho-5'-[DNA] + GMP
Class: Hydrolases > Acting on ester bonds > Exodeoxyribonucleases producing 5′-phosphomonoesters
Synonyms: aprataxin, APTX, HNT3, pp5'G5'-DNA guanylate hydrolase, pp5'G5'DNA diphosphatase